RPS4XP16 (Homo sapiens): relations recorded in Comparative Toxicogenomics Database

RPS4XP16 is affected by aristolochic acid A [PMID 33212167]; chloropicrin [PMID 26352163]; sodium arsenite [PMID 34032870].